GPC2: pathway-derived functional interactions
Reactome functional interaction network. Organism: Homo sapiens.

- GPC2 acts on [activation] CX3CR1.
- GPC2 is acted on by [activation] HAVCR1, NRP1.
- GPC2 is acted on by [catalysis] B3GALT6, B3GAT1, B3GAT2, B3GAT3, B4GALT7, EXT1, EXT2, FURIN, GLCE, HPSE, HS2ST1, HS3ST1, HS3ST2, HS3ST3A1, HS3ST3B1, HS3ST5, HS3ST6, HS6ST1, HS6ST2, LRP1, LRP2, LRP8, NDST1, NDST2, XYLT1, XYLT2.
- GPC2 is functionally linked, without direction, to [catalysis, inhibition] TMPRSS2.
- GPC2 is functionally linked, without direction, to [same complex, shared input] ACE2, APOA1, APOA2, APOA4, APOB, APOC2, APOC3, APOE, HPSE2, MDK.